# FLRT1 (fibronectin leucine rich transmembrane protein 1)

Organism: Homo sapiens
Source: PhosphoSitePlus regulatory sites

Modified sites with a known effect (3):
- Y600 phosphorylation: GSRKKDDyMESGTKK | domain TM | function: intracellular localization | process: cell growth, altered | note: regulates ERK1/2 activation | PMID 20421966
- Y633 phosphorylation: PYRAKEEyVVHTIFP | function: intracellular localization | process: cell growth, altered | note: regulates ERK1/2 activation | PMID 20421966
- Y671 phosphorylation: GGIPDIDySYT____ | function: intracellular localization | process: cell growth, altered | note: regulates ERK1/2 activation | PMID 20421966

Protein type: Cell adhesion; Membrane protein, integral; Motility/polarity/chemotaxis
UniProt: Q9NZU1
